MIRLET7G (microRNA let-7g)
Signalling relations curated in SPIKE. Organism: Homo sapiens.

- Member of: let-7 (family)
- Downstream: MIRLET7G inhibits (-) HMGA2. activity assay [Shell 2007, PMID 17600087]
- Downstream: MIRLET7G inhibits (-) IGF2BP1 [Boyerinas 2008, PMID 18413726]